Curated chemical-gene interactions, Comparative Toxicogenomics Database
Organism: Homo sapiens

Interactions in context:
- the compound inhibits the reaction [Dichloroacetic Acid results in decreased activity of GSTZ1 protein] (PMID 24632415)

Compound: Bromides (MeSH D001965)
